MNXR168266: tRNA (cytidine(34)-2'-O)-methyltransferase

Reaction: 5-carboxymethylaminomethyluridine(34) in tRNA(Leu) (MNXM1090045) + S-adenosyl-L-methionine (MNXM1363767) = 5-carboxymethylaminomethyl-2'-O-methyluridine(34) in tRNA(Leu) (MNXM1090046) + S-adenosyl-L-homocysteine (MNXM1102167)
Not balanced or not checked.
Compounds:
- 5-carboxymethylaminomethyluridine(34) in tRNA(Leu) (MNXM1090045; rheaG:10333)
- S-adenosyl-L-methionine (MNXM1363767; chebi:59789), C15H23N6O5S, charge 1, SMILES C[S+](CC[C@H]([NH3+])C(=O)[O-])C[C@H]1O[C@@H](N2C=NC3=C2N=CN=C3N)[C@H](O)[C@@H]1O
- 5-carboxymethylaminomethyl-2'-O-methyluridine(34) in tRNA(Leu) (MNXM1090046; rheaG:10334)
- S-adenosyl-L-homocysteine (MNXM1102167; chebi:57856), C14H20N6O5S, charge 0, SMILES NC1=NC=NC2=C1N=CN2[C@@H]1O[C@H](CSCC[C@H]([NH3+])C(=O)[O-])[C@@H](O)[C@H]1O
EC numbers: 2.1.1.207 (tRNA (cytidine(34)-2'-O)-methyltransferase)

The same reaction in each source database:
- Rhea 43088: 5-carboxymethylaminomethyluridine(34) in tRNA(Leu) + S-adenosyl-L-methionine = 5-carboxymethylaminomethyl-2'-O-methyluridine(34) in tRNA(Leu) + S-adenosyl-L-homocysteine + H(+)
